Possible Mus musculus genes, matched automatically to the figure's text: Traf2, Tank, Fadd

Caption: Schematic drawing showing the TNF-driven survival and apoptosis balance. TNF signaling induces controlled cell death through the caspase activation cascade. This is counteracted by a survival pathway acting through a TRAF2-driven and NF-kB-mediated transcription of antiapoptotic proteins including members of the c-IAP family (c-IAP1 and 2 and Survivin) acting on the effector caspases 3 and 7 or members of the Bcl-2 family acting on the mitochondrial apoptotic pathway by blocking the release of cytochrome c. TNFR = tumor necrosis factor receptor; TRADD = TNFR associated death domain; FADD = FAS associating protein with death domain.
Paper: Role of Inflammation and Oxidative Stress Mediators in Gliomas. Alfredo Conti, et al. Cancers (Basel). 2010 Jun;2(2):693-712. PMC3835099, Figure 2
Pathway figure: Schematic drawing showing the TNF-driven survival and apoptosis balance
